Possible Homo sapiens genes, matched automatically to the figure's text: GRB2, IGF1, IGF2, IGF1R, IRS1, IRS2, PTEN, PDK1
Possible Mus musculus genes, matched automatically to the figure's text: ras, Grb2, Irs1, Irs2, Pten, Pdk1

Caption: Transduction mechanism of the IGF1 signaling pathway in HCV, NASH-induced HCC. IGF, Insulin-like growth factor; IRS, Insulin receptor substrate.
Paper: Molecular pathogenesis: Connections between viral hepatitis-induced and non-alcoholic steatohepatitis-induced hepatocellular carcinoma. Zelin Tian, et al. Front Immunol. 2022;13:984728. PMC9520190, F3
Pathway figure: Molecular pathogenesis: Connections between viral hepatitis-induced and non-alcoholic steatohepatitis-induced hepatocellular carcinoma
